Possible Homo sapiens genes, matched automatically to the figure's text: CSF2, MMP9

Caption: A schematic depiction of the glymphatic pathway. This diagram shows that CSF arrives in the brain through paravascular paths, by passing the glia limitans, washes the brain parenchyma, mixes with ISF, leaves the brain parenchyma through the opposite‐side glia limitans, and is cleared from the brain via paravenous paths. In this diagram, two different sizes of NPs are shown (small and large). Large NPs will stay within the arteriole paravascular path, while small NPs will cross the glia limitans and reach the brain parenchyma. The small NPs may leave the brain by following the convective flow of ISF. In addition, large NCs may release their cargo in the basement membrane due to degradation by enzymes such as MMP‐9. The cargo would be distributed within the brain by the convective flow of the ISF in the brain.
Paper: Physiological and Pathological Factors Affecting Drug Delivery to the Brain by Nanoparticles. Yamir Islam, et al. Adv Sci (Weinh). 2021 Jun;8(11):2002085. PMC8188209, F7
Pathway figure: Physiological and Pathological Factors Affecting Drug Delivery to the Brain by Nanoparticles
